Organism: Mycobacterium sp. (strain JLS)

Sub-pathway: AMP from ADP
Step 1 of 1: Adenylate kinase, gene adk (Mjls_1075), UniProt A3PVF5, EC 2.7.4.3
  AMP + ATP = 2 ADP [RHEA:12973]
  Location: Cytoplasm
  Function: Catalyzes the reversible transfer of the terminal phosphate group between ATP and AMP. Plays an important role in cellular energy homeostasis and in adenine nucleotide metabolism.
  Evidence for the pathway: by sequence model

Sub-pathway: AMP from adenine
Step 1 of 1: Adenine phosphoribosyltransferase, gene apt (Mjls_2318), UniProt A3PYX7, EC 2.4.2.7
  AMP + diphosphate = 5-phospho-alpha-D-ribose 1-diphosphate + adenine [RHEA:16609]
  Location: Cytoplasm
  Function: Catalyzes a salvage reaction resulting in the formation of AMP, that is energically less costly than de novo synthesis.
  Evidence for the pathway: by sequence model

Pathway: AMP biosynthesis via salvage pathway (purine metabolism) in Mycobacterium sp. (strain JLS).
